EC 3.1.30.1: Aspergillus nuclease S1 (BRENDA) (part 3 of 4)
Reaction: endonucleolytic cleavage to 5'-phosphomononucleotide and 5'-phosphooligonucleotide end-products

Localisation:
- endoplasmic reticulum; Leishmania pifanoi [Kar 2000]
- extracellular; Aspergillus oryzae, Penicillium melinii [Desai 2003, Balabanova 2012]
- intracellular; Bacillus subtilis [Cobianchi 1978]
- mitochondrion; Mus musculus, Schizosaccharomyces pombe [Tomkinson 1986, Ikeda 1996]
- nucleoplasm; Secale cereale [Przykorska 1980]
- periplasmic space; Mesorhizobium loti [Pimkin 2006]

Source tissue:
- ascites tumor cell; Mus musculus [Shishido 1982, Otto 1976]
- commercial preparation; Aspergillus oryzae [Wang 2014, Li 2014, Guan 2014]
- conidium; Neurospora crassa [Lehman 1981, Fraser 1980, Tal 1975]
- flower (expression of ENDO3 is highly specific to flower development. It appears first in the shoot apex of an emerging inflorescence stem, remains high in young flowers and decreases gradually with the development of siliques. ENDO3 is preferentially expressed in the pistil and less abundantly in the stamen. The comparison of ENDO3 transcript levels in the whole pistil and separate ovules suggests that ENDO3 activity is mainly related to the ovule); Arabidopsis thaliana [Lesniewicz 2013]
- inflorescence stem; Arabidopsis thaliana [Lesniewicz 2013]
- KB cell (pharyngal carcinoma cell line); Homo sapiens [Wang 1978]
- leaf; Triticum aestivum [Blank 1989]
- MPC-11 cell; Mus musculus [Tomkinson 1986]
- mycelium (near the end of log phase growth); Neurospora crassa [Fraser 1975]
- mycelium (stationary phase); Neurospora crassa [Lehman 1981]
- plant ovule; Arabidopsis thaliana [Lesniewicz 2013]
- plasmodium (microplasmodium); Physarum polycephalum [Shishido 1982]
- seed (germinating); Pisum sativum [Naseem 1987, Wani 1979]
- seedling; Arabidopsis thaliana [Lesniewicz 2013]
- seedling (germinating); Triticum aestivum [Shishido 1982]
- silique; Arabidopsis thaliana [Lesniewicz 2013]
- sprout; Vigna radiata var. radiata, Vigna radiata, Aspergillus oryzae [Shishido 1982, Till 2004]
- stamen; Arabidopsis thaliana [Lesniewicz 2013]
- venom; Crotalus adamanteus [Stoynov 1997]

Post-translational modification:
- glycoprotein; Aspergillus oryzae [Lehman 1981, Shishido 1982, Oleson 1980]
- glycoprotein (17.4% carbohydrate consisting of mannose, galactose, glucosamine in a ratio of 6/2/1); Penicillium citrinum [Shishido 1982]
- glycoprotein (18% carbohydrates); Aspergillus oryzae [Desai 2003]
- glycoprotein (29% carbohydrate by weight); Vigna radiata var. radiata [Lehman 1981, Shishido 1982, Laskowski 1980]
- glycoprotein (about 20% carbohydrate); Pisum sativum [Naseem 1987]
- glycoprotein (large number of mannose residues); Aspergillus oryzae [Shishido 1986]

Variants:
- mutation in beta-bridge center that separates the catalytic domains, 20-50 times lower nonspecific nuclease activity in Mg2+ buffer; Escherichia phage T7 [Guan 2004]
- D55E (no cleavage of x strand 5'-labeled junction 3 in presence of Mg2+); Escherichia phage T7 [Liu 2006]
- D55N (3fold higher DNA-junction cleavage rate as wild-type); Escherichia phage T7 [Freeman 2003]
- D55N (similar binding affinity for DNA as wild-type, approx. 0.02% of wild-type DNA cleavage rate); Escherichia phage T7 [Declais 2001]
- D74A (lower binding affinity for DNA as wild-type, approx. 15% of wild-type DNA cleavage rate); Escherichia phage T7 [Declais 2001]
- D74N (lower binding affinity for DNA as wild-type, approx. 30% of wild-type DNA cleavage rate); Escherichia phage T7 [Declais 2001]
- E20A (3fold higher DNA-junction cleavage rate as wild-type); Escherichia phage T7 [Freeman 2003]
- E20A (lower binding affinity for DNA as wild-type, approx. 0.5% of wild-type DNA cleavage rate); Escherichia phage T7 [Declais 2001]
- E20D (limited cleavage of x strand 5'-labeled junction 3 in presence of Mg2+); Escherichia phage T7 [Liu 2006]
- E20Q (3fold lower binding affinity for DNA as wild-type, approx. 0.1% of wild-type DNA cleavage rate); Escherichia phage T7 [Declais 2001]
- E20Q (similar DNA-junction cleavage rate as wild-type); Escherichia phage T7 [Freeman 2003]
- E35K (lower binding affinity for DNA as wild-type, slightly lower rate of DNA cleavage); Escherichia phage T7 [Declais 2001]
- E65D (no cleavage of x strand 5'-labeled junction 3 in presence of Mg2+, limited activity is restored in presence of Mn2+); Escherichia phage T7 [Liu 2006]
- E65K (2fold higher DNA-junction cleavage rate as wild-type); Escherichia phage T7 [Freeman 2003]
- E65K (similar binding affinity for DNA as wild-type, approx. 0.02% of wild-type DNA cleavage rate); Escherichia phage T7 [Declais 2001]
- E65Q (similar DNA-junction cleavage rate as wild-type); Escherichia phage T7 [Freeman 2003]
- E65Q (slightly higher binding affinity for DNA as wild-type, approx. 1% of wild-type DNA cleavage rate); Escherichia phage T7 [Declais 2001]
- K67A (2fold higher DNA-junction cleavage rate as wild-type); Escherichia phage T7 [Freeman 2003]
- K67A (lower binding affinity for DNA as wild-type, approx. 0.3% of wild-type DNA cleavage rate); Escherichia phage T7 [Declais 2001]
- K67R (7fold lower binding affinity for DNA as wild-type, approx. 0.01% of wild-type DNA cleavage rate); Escherichia phage T7 [Declais 2001]
- K67R (similar DNA-junction cleavage rate as wild-type); Escherichia phage T7 [Freeman 2003]
- P54L (3fold higher DNA-junction cleavage rate as wild-type); Escherichia phage T7 [Freeman 2003]
- P54L (lower binding affinity for DNA as wild-type, approx. 0.5% of wild-type DNA cleavage rate); Escherichia phage T7 [Declais 2001]

Subunits:
- x * 26000, SDS-PAGE, probaly a dimer; Oryza sativa [Hosseini 2002]
- x * 32000; Aspergillus oryzae [Desai 2003]
- x * 35000, SDS-PAGE, precursor; Leishmania pifanoi [Kar 2000]
- dimer; Escherichia phage T7 [Freeman 2003]
- dimer (alpha,beta, 1 * 30200 + 1 * 24000, SDS-PAGE); Pisum sativum [Naseem 1987]
- homodimer; Escherichia phage T7 [Guan 2004]
- monomer (1 * 35000, SDS-PAGE); Penicillium melinii [Balabanova 2012]

Molecular weight:
- 20000 Da (gel filtration); Escherichia coli [Johnson 1999]
- 24000 Da (alpha,beta, 1 * 30200 + 1 * 24000, SDS-PAGE); Pisum sativum [Naseem 1987]
- 26000 Da (x * 26000, SDS-PAGE, probaly a dimer); Oryza sativa [Hosseini 2002]
- 30200 Da (alpha,beta, 1 * 30200 + 1 * 24000, SDS-PAGE); Pisum sativum [Naseem 1987]
- 32000 Da; Aspergillus oryzae, Physarum polycephalum [Lehman 1981, Shishido 1982, Martin 1986a, Bochkov 2006]
- 32000 Da (SDS-PAGE); Aspergillus oryzae, Schizosaccharomyces pombe [Vogt 1973, Shishido 1986, Ikeda 1996]
- 32000 Da (gel filtration); Physarum polycephalum [Martin 1986a]
- 32000 Da (x * 32000); Aspergillus oryzae [Desai 2003]
- 32000-38000 Da (35000: enzyme from nonsenescent flag leaves, 38000: from senescent leaves); Triticum aestivum [Blank 1989]
- 34000 Da; Schizophyllum commune [Martin 1986b]
- 34000 Da (gel filtration); Schizophyllum commune [Martin 1986a]
- 34000-35000 Da (gel filtration); Vigna radiata var. radiata, Aspergillus oryzae, Schizophyllum commune [Martin 1986a]
- 35000 Da (gel filtration); Penicillium melinii [Balabanova 2012]
- 35000 Da (x * 35000, SDS-PAGE, precursor); Leishmania pifanoi [Kar 2000]
- 36000 Da (gel electrophoresis); Aspergillus oryzae [Lee 1995]
- 36000-38000 Da (SDS-PAGE); Bacillus subtilis [Cobianchi 1978]
- 37400 Da (SDS-PAGE); Mus musculus [Tomkinson 1986]
- 38000 Da (SDS-PAGE); Aspergillus oryzae [Oleson 1980]
- 39000 Da; Vigna radiata var. radiata [Martin 1986a]
- 39000 Da (reduction with 2-mercaptoethanol prior to SDS-PAGE generates two polypeptides of 25000 and 15000, linked covalently by disulfide bond, intact and cleaved forms are equally active); Vigna radiata var. radiata [Lehman 1981, Shishido 1982, Laskowski 1980]
- 42000 Da (gel filtration); Vigna radiata var. radiata, Pisum sativum [Lehman 1981, Wani 1979]
- 42000-50000 Da; Penicillium citrinum [Shishido 1982]
- 43000 Da; Vigna radiata var. radiata [Martin 1986a]
- 43000 Da (gel filtration); Triticum aestivum [Martin 1986a]
- 43000 Da (sucrose density gradient sedimentation); Vigna radiata var. radiata [Lehman 1981]
- 44000 Da (gel filtration); Penicillium citrinum [Martin 1986a]
- 45000 Da (SDS-PAGE); Secale cereale [Przykorska 1980]
- 47000 Da (gel filtration); Neurospora crassa [Martin 1986a]
- 54000 Da; Homo sapiens [Shishido 1982]
- 54000 Da (SDS-PAGE); Homo sapiens [Wang 1978]
- 54000 Da (native enzyme); Pisum sativum [Naseem 1987]
- 55000 Da; Neurospora crassa [Lehman 1981, Shishido 1982]
- 57000 Da; Bacillus subtilis [Shishido 1982]
- 60000 Da (SDS-PAGE); Aspergillus oryzae [Godson 1973]
- 76000 Da; Mus musculus [Otto 1976]
- 90000 Da (single inactive precursor polypeptide, generation of four nucleases by proteolysis: 75000: Mg2+ dependent exonuclease, 65000: endo-exonuclease, 55000: single-strand-specific endonuclease, 65000: Dnase A, a Ca2+ dependent endonuclease); Neurospora crassa [Shishido 1982]

pH optimum:
- optimal activity at acidic pH; Arabidopsis thaliana [Lesniewicz 2013]
- 3.5-5; Aspergillus oryzae [Wiegand 1975]
- 3.7; Penicillium melinii [Balabanova 2012]
- 3.8-4.3 (pH 3.8 for the immobilized, pH 4.3 for the soluble enzyme); Aspergillus oryzae [Reddy 1987]
- 4-4.3; Aspergillus oryzae [Vogt 1973, Lehman 1981]
- 4.4-4.6; Aspergillus oryzae [Ando 1966]
- 4.5; Aspergillus oryzae [Oleson 1981]
- 4.5 (in 10 mM NaCl); Aspergillus oryzae [Wiegand 1975]
- 4.5-5 (with denaturated DNA in the presence of 1 mM Zn2+); Aspergillus oryzae [Shishido 1982]
- 4.6; Aspergillus oryzae [Vogt 1980, Gite 1992a, Gite 1993, Lee 1995, Bochkov 2006]
- 4.6 (DNA cleavage assay); Aspergillus oryzae [Tang 2006]
- 4.6 (DNA digestion); Aspergillus oryzae [Hong 2006]
- 4.6 (DNA hydrolysis assay); Aspergillus oryzae [Sasaki 2007]
- 5; Vigna radiata var. radiata [Shishido 1982]
- 5 (because of rapid inactivation, stabilization by 0.1 mM Zn2+ or 1 mM cysteine, glutathione or dithiothreitol recommended); Vigna radiata var. radiata [Lehman 1981]
- 5 (with natural single-stranded DNA and RNA as substrate); Penicillium citrinum [Shishido 1982]
- 5.4; Secale cereale [Przykorska 1980]
- 5.5; Oryza sativa [Hosseini 2002]
- 5.5 (cleavage of single base pair mismatches); Aspergillus oryzae [Till 2004]
- 6-7 (with 3'-AMP and adenosine 3',5'-biphosphate as substrate); Aspergillus oryzae [Oleson 1980]
- 6.5 (cleavage of single base pair mismatches); Vigna radiata [Till 2004]
- 7 (assay at); Aspergillus oryzae [Wang 2014, Li 2014]
- 7.2-7.6 (with DNA and RNA as substrate); Triticum aestivum [Blank 1989]
- 7.5; Mus musculus, Schizosaccharomyces pombe [Tomkinson 1986, Ikeda 1996]
- 7.5 (in Tris-HCl-buffer, at this pH only 30% of this activity in potassium phosphate buffer, only 60% in sodium citrate buffer); Pisum sativum [Wani 1979]
- 7.5 (targeting induced local lesions in genomes mismatch cleavage protocol); Apium graveolens [Till 2004]
- 7.5 (with 10 mM sodium phosphate buffer); Mus musculus [Otto 1976]
- 7.5-8.5 (0.1-0.2 M Tris-HCl buffer); Neurospora crassa [Shishido 1982, Fraser 1980]
- 8; Physarum polycephalum [Shishido 1982]
- 8 (optimal in 0.1 M NaCl); Mustelus canis [Shishido 1982]
- 8-8.8; Pseudoalteromonas espejiana [Shishido 1982]
- 8.5; Basidiobolus haptosporus [Desai 2001a]
- 9.2; Homo sapiens [Shishido 1982]
- 9.2 (with denaturated DNA and polydeoxythymidylic acid as substrate); Homo sapiens [Wang 1978]

pH range:
- 2.5-8 (activity range); Penicillium melinii [Balabanova 2012]
- 3-8 (almost 50% of activity at pH 3.0 and 5.5); Aspergillus oryzae [Ando 1966]
- 3-8.5 (with mononucleotide substrates); Aspergillus oryzae [Oleson 1980]
- 3.1-6.4 (almost 50% of activity at pH 3.3 and 4.6); Aspergillus oryzae [Vogt 1973]
- 4-6 (with synthetic homopolynucleotides as substrate); Penicillium citrinum [Shishido 1982]
- 4.5-10.5 (12.3% of maximal activity at pH 4.5, 43.3% at pH 10.5); Homo sapiens [Wang 1978]
- 5.8-9.3; Aspergillus oryzae [Shishido 1982]
- 5.8-9.3 (50% of activity at pH 5.8 and 9.3); Neurospora crassa [Shishido 1982]
- 6-9; Neurospora crassa [Lehman 1981]
- 6.5-7.5 (50% of optimal activity towards ssDNA and dsDNA); Schizophyllum commune [Martin 1986b]
- 6.5-8; Pisum sativum [Wani 1979]
- 6.5-8.5; Mus musculus [Otto 1976]

Temperature optimum:
- 22 °C (assay at room temperature); Aspergillus oryzae [Guan 2014]
- 32 °C; Schizophyllum commune [Martin 1986b]
- 37 °C; Aspergillus oryzae, Homo sapiens, Bacillus subtilis, Schizosaccharomyces pombe [Vogt 1980, Reddy 1987, Gite 1992a, Gite 1993, Lee 1995, Wang 1978, Cobianchi 1978, Ikeda 1996]
- 37 °C (DNA cleavage assay); Aspergillus oryzae [Tang 2006]
- 37 °C (DNA hydrolysis assay); Aspergillus oryzae [Sasaki 2007]
- 37 °C (assay at); Aspergillus oryzae [Wang 2014]
- 45 °C; Aspergillus oryzae [Zechel 1977, Bochkov 2006]
- 45 °C (DNA digestion); Aspergillus oryzae [Hong 2006]
- 45 °C (cleavage of single base pair mismatches); Aspergillus oryzae [Till 2004]
- 45 °C (targeting induced local lesions in genomes mismatch cleavage protocol); Apium graveolens [Till 2004]
- 45 °C (with denaturated DNA as substrate); Pisum sativum [Wani 1979]
- 50 °C (higher activity at 50°C compared to 37°C); Aspergillus oryzae [Li 2014]
- 55 °C (soluble and immobilized enzyme); Aspergillus oryzae [Gite 1993]
- 55 °C (soluble enzyme); Aspergillus oryzae [Reddy 1987]
- 60 °C; Basidiobolus haptosporus [Desai 2001a]
- 60 °C (cleavage of single base pair mismatches); Vigna radiata [Till 2004]
- 60 °C (with native DNA or 3'-AMP as substrate); Pisum sativum [Naseem 1987, Wani 1979]
- 65 °C (immobilized enzyme); Aspergillus oryzae [Reddy 1987]
- 75 °C; Penicillium melinii [Balabanova 2012]

Temperature range:
- 20-50 °C (with tRNA as substrate); Aspergillus oryzae [Harada 1975]
- 20-80 °C; Pisum sativum [Wani 1979]
- 25-65 °C; Neurospora crassa [Lehman 1981]
- 30-60 °C (optimal temperature for denaturated DNA 60°C, 13% of maximal activity at 30°C); Pseudoalteromonas espejiana [Shishido 1982]
- 37-50 °C (assay at); Aspergillus oryzae [Li 2014]
- 47-62 °C (maximal hydrolysis rate of denaturated DNA and RNA); Neurospora crassa [Shishido 1982]

pI:
- 4; Aspergillus oryzae [Desai 2003]
- 9.5 (deduced from nucleotide sequence); Escherichia phage T7 [Guan 2004]

pH stability:
- 3.6-5.2 (comparatively higher stability of the immobilized than the soluble enzyme); Aspergillus oryzae [Reddy 1987]
- 4.8-5.5 (Zn2+ essential for stabilizing activity); Triticum aestivum [Shishido 1982]
- 5-8; Penicillium citrinum [Shishido 1982]
- 5.5-9 (in 30 mM buffer with 200 mM NaCl, more stable above pH 7.0 than below); Schizophyllum commune [Martin 1986b]
- 7-8 (stable without additions); Vigna radiata var. radiata [Laskowski 1980]

Thermal stability:
- 30-70 °C (50% of activity with ssDNA at 47°C, with dsDNA at 49°C); Schizophyllum commune [Martin 1986b]
- 30-70 °C (at 70°C almost 75% of initial activity with immobilized, 20% with soluble enzyme); Aspergillus oryzae [Gite 1993]
- 50 °C (40% loss of activity with polyuridylic acid or polydeoxythymidylic acid as substrate after heating of the enzyme fraction for 5 min); Homo sapiens [Wang 1978]
- 55-65 °C (no inactivation by heating at 55°C, partial inactivation at 65°C, importance of high content of hydrophobic amino acids and zinc atoms for thermostability postulated); Aspergillus oryzae [Shishido 1986]
- 60 °C (after 90 min incubation time 90% of activity towards 3'-AMP and 60% of activity towards DNA lost); Pisum sativum [Naseem 1987]
- 60-67 °C (stable below 60°C, 50% inactivation after heating at 67°C for 15 min, pH 6.0); Penicillium citrinum [Shishido 1982]
- 60-70 °C (stable to heating at pH 5.0 in the presence of both Zn2+ and sulfhydryl compounds); Vigna radiata var. radiata [Shishido 1982]
- 60-80 °C (at 70°C complete loss of activity of the soluble enzyme, 40% of maximal activity of the immobilized enzyme at this temperature, 20% at 80°C); Aspergillus oryzae [Reddy 1987]
- 65 °C (no inactivation of ribonuclease and deoxyribonuclease activity by heating at this temperature in the presence of substrate); Aspergillus oryzae [Shishido 1982]
- 74 °C (in 0.02 M potassium phosphate buffer, pH 6.5, 37% of activity towards dsDNA after heating of 2 min, no activity after heating of 10 min); Neurospora crassa [Fraser 1975]
- 74 °C (in 0.02 M potassium phosphate buffer, pH 6.5, 44% of activity towards ssDNA after heating of 2 min, 4% after heating of 10 min); Neurospora crassa [Fraser 1975]

Stability:
- no loss of activity in the presence of 100-250 mM glyoxal; Aspergillus oryzae [Desai 2003]
- stable to high concentrations of urea, susceptible to low concentrations of SDS and guanidine-HCl; Basidiobolus haptosporus [Desai 2001a]

Storage:
- -20°C, 50% glycerol v/v, 6 months, no loss of activity of the purified enzyme; Vigna radiata var. radiata [Laskowski 1980]
- -20°C, purified enzyme after dialysis against deionized water, no loss of activity; Aspergillus oryzae [Gite 1992a]
- 4°C, 0.1 M buffer pH 3.5-4.0, mercaptoethanol, 22 h, 16.9% of initial activity at pH 3.5, 59% at pH 4.0, by preincubation with Zn2+ 48% of initial activity at pH 3.5, 86% at pH 4.0; Aspergillus oryzae [Oleson 1980]
- 4°C, 30 mM sodium acetate buffer pH 4.6, containing 1 mM ZnSO4, 50 mM NaCl and 5% glycerol, more than 45 days, no apparent loss of activity; Aspergillus oryzae [Gite 1993]
- 4°C, crude and purified form, no loss of activity after several years; Penicillium citrinum [Shishido 1982]

Organic solvents:
- dimethyl sulfoxide (no loss of activity in 50% dimethylsulfoxide); Aspergillus oryzae [Desai 2003]
- dimethylformamide (no loss of activity in 30% dimethylformamide); Aspergillus oryzae [Desai 2003]
- formaldehyde (no loss of activity in 2% formaldehyde); Aspergillus oryzae [Desai 2003]
- formamide (no loss of activity in 60% formamide); Aspergillus oryzae [Desai 2003]

Crystal structure:
- crystal structure at 2.1 A resolution; Escherichia phage T7 [Declais 2001]

Cloning:
- expression in Escherichia coli; Aspergillus oryzae, Escherichia coli, Escherichia phage T7 [Lee 1995, Johnson 1999, Guan 2004, Declais 2001]
- gene ENDO3, DNA and amino acid sequence determination and analysis, recombinant transient overexpression in Arabidosis thaliana leaf protoplasts; Arabidopsis thaliana [Lesniewicz 2013]

Purification:
- affinity purification; Leishmania pifanoi [Kar 2000]
- extracellular enzyme 165fold by chromatography with modified chitosan; Penicillium melinii [Balabanova 2012]
- from mitochondria; Mus musculus [Tomkinson 1986]
- from nucleoplasm; Secale cereale [Przykorska 1980]
- heparin-Sepharose, partially purified; Oryza sativa [Hosseini 2002]
- recombinant carboxy-terminal hexahistidine tag fusion protein; Mesorhizobium loti [Pimkin 2006]
- recombinant endonuclease I; Escherichia phage T7 [Freeman 2003]
- recombinant T7 endonuclease; Escherichia phage T7 [Guan 2004, Declais 2003]
- recombinant T7 endonuclease I; Escherichia phage T7 [Declais 2001]
- recycling isoelectric focusing; Aspergillus oryzae [Ostrem 1990]

Application:
- analysis; Vigna radiata var. radiata, Neurospora crassa, Aspergillus oryzae, Penicillium citrinum [Lehman 1981, Shishido 1982, Martin 1986a]
- analysis (analysis of cap structures at the 5'-termini of eucaryotic mRNA); Penicillium citrinum [Shishido 1982]
- analysis (analysis of heteroduplex and superhelical DNA, quantitation of nucleic acid hybridization); Aspergillus oryzae [Wiegand 1975]
- analysis (analysis of tRNA for determination of amino acid specificity); Aspergillus oryzae [Harada 1975]
- analysis (development of a fluorescent method for simple detection of sequence-specific single-strand DNA in complex, contaminant-ridden samples directly without a DNA extraction and PCR step could simplify the detection of pathogens in the field and in the clinic. Upon clearing away redundant complementary ssDNA and possibly mismatched double strand DNA by using S1 nuclease, the fluorescent signal-to-noise ratio can be increased dramatically. It enables the method to be adaptable to three different types of DNA fluorescent dyes and the ability to detect target ssDNA in complex, multicomponent samples, like tissue homogenate from pork); Aspergillus oryzae [Guan 2014]
- analysis (gene isolation); Neurospora crassa [Shishido 1982]
- analysis (in DNA-RNA annaeling experiments as reagent for selective removal of nonhybridized polynucleotides); Aspergillus oryzae [Lehman 1981]
- analysis (reagent for mapping splice points and ordered regions in RNA); Aspergillus oryzae [Oleson 1980, Ostrem 1990]
- analysis (studies of nucleic acid secondary structure); Aspergillus oryzae, Schizophyllum commune [Martin 1986a, Oleson 1980]
- analysis (used in S1 nuclease protection assays); Aspergillus oryzae [Schneider 2000]
- molecular biology (a combination of S1 nuclease with two strands of pseudo-complementary peptide nucleic acid is useful for cleaving genomic DNA into desired fragments at targeted sites. The DNA analogue pseudo-complementary peptide nucleic acid, pcPNA, has a poly[N-aminoethylglycine] backbone and invades double-stranded DNA through Watson-Crick base-pairing. Through the invasion, single-stranded portions are formed at targeted sites in the genome and cut by the enzyme which hydrolyses only single-stranded DNA. The enzyme's mismatch-recognition activity was high enough to distinguish one base-pair difference in the invasion site. Enzyme cofactor Zn2+ suppresses the DNA invasion by pseudo-complementary peptide nucleic acid); Aspergillus oryzae [Li 2014]
- molecular biology (mutation detection in DNA oligonucleotides based on a guanine-quenching method coupled with T7 endonuclease-catalysed digestion of single-stranded DNA); Escherichia phage T7 [Maruyama 2005]
- molecular biology (straightforward detection of single-nucleotide polymorphisms in double-stranded DNA by using exonuclease III/nuclease S1/peptide nucleic acid system); Aspergillus oryzae [Ren 2004]
- synthesis (industrial production of 5'-phosphomononucleotides from yeast RNA); Aspergillus oryzae, Penicillium citrinum [Shishido 1982, Oleson 1980]
- synthesis (removal of DNA loops during cDNA synthesis); Aspergillus oryzae [Ostrem 1990]

References:
[Naseem 1987] Naseem, I.; Hadi, S.M. Single-strand-specific nuclease of pea seeds: glycoprotein nature and associated nucleotidase activity (1987), Arch. Biochem. Biophys., 255, 437-445.
[Stoynov 1997] Stoynov, S.S.; Bakalova, A.T.; Dimov, S.I.; Mitkova, A.V.; Dolapchiev, L.B. Single-strand-specific DNase activity is an inherent property of the 140-kDa protein of the snake venom exonuclease (1997), FEBS Lett., 409, 151-154.
[Ando 1966] Ando, T. A nuclease specific for heat denaturated DNA isolated from a product of Aspergillus oryzae (1966), Biochim. Biophys. Acta, 114, 158-168.
[Vogt 1973] Vogt, V.M. Purification and further properties of single-strand-specific nuclease from Aspergillus oryzae (1973), Eur. J. Biochem., 33, 192-200.
[Godson 1973] Godson, G.N. Action of the single-stranded DNA specific nuclease S1 on double-stranded DNA (1973), Biochim. Biophys. Acta, 308, 59-67.
[Wiegand 1975] Wiegand, R.C.; Godson, G.N.; Radding, C.M. Specificity of the S1 nuclease from Aspergillus oryzae (1975), J. Biol. Chem., 250, 8848-8855.
[Harada 1975] Harada, F.; Dahlberg, J.E. Specific cleavage of tRNA by nuclease S1 (1975), Nucleic Acids Res., 2, 865-871.
[Zechel 1977] Zechel, K.; Weber, K. Degradation of nucleic acids in cell lysates by S1 nuclease in the presence of 9 M urea and sodium dodecylsulfate (1977), Eur. J. Biochem., 77, 133-139.
[Vogt 1980] Vogt, V.M. Purification and properties of S1 nuclease from Aspergillus (1980), Methods Enzymol., 65, 248-255.
[Lehman 1981] Lehman, R.I. Endonucleases specific for single-stranded polynucleotides (1981), The Enzymes, 3rd Ed. (Boyer, P. D. , ed. ), 4, 193-201.
[Oleson 1981] Oleson, A.E.; Hoganson, E.D. S1 nuclease of Aspergillus oryzae: characterization of the associated phosphomonoesterase activity (1981), Arch. Biochem. Biophys., 211, 478-484.
[Shishido 1982] Shishido, K.; Ando, T. Single-strand-specific nucleases (1982), Cold Spring Harbor Monogr. Ser., 14, 155-185.
[Shishido 1986] Shishido, K; Habuka, N. Purification of S1 nuclease to homogeneity and its chemical, physical and catalytic properties (1986), Biochim. Biophys. Acta, 884, 215-218.
[Martin 1986a] Martin, S.A.; Ullrich, R.C.; Meyer, W.L. A comparative study of nucleases exhibiting preference for single-stranded nucleic acid (1986), Biochim. Biophys. Acta, 867, 76-80.
[Reddy 1987] Reddy, L.G.; Shankar, V. Immobilization of single-strand specific nuclease (S1 nuclease) from Aspergillus oryzae (1987), Appl. Biochem. Biotechnol., 14, 231-240.
[Oleson 1980] Oleson, A.E.; Sasakuma, M. S1 nuclease of Aspergillus oryzae: a glycoprotein with an associated nucleatidase activity (1980), Arch. Biochem. Biophys., 204, 361-370.
[Ostrem 1990] Ostrem, J.A.; van Oesbree, T.R.; Marquez, R.; Barstow, L. Purification of S1 nuclease from Aspergillus oryzae by recycling isoelelctric focusing (1990), Electrophoresis, 11, 953-957.
[Gite 1992a] Gite, S.; Shankar, V. Characterization of S1 nuclease. Involvement of carboxylate groups in metal binding (1992), Eur. J. Biochem., 210, 437-441.
[Gite 1993] Gite, S.; Shankar, V. Preparation, properties and application of Aspergillus oryzae S1 nuclease covalently bound to aminobutyl-Bio-Gel P-2 through its carbohydrate moiety (1993), Biotechnol. Appl. Biochem., 17, 373-382.
[Lee 1995] Lee, B.R.; Kitamoto, K.; Yamada, O.; Kumagai, C. Cloning, characterization and overproduction of nuclease S1 gene (nucs) from Aspergillus oryzae (1995), Appl. Microbiol. Biotechnol., 44, 425-431.
[Fraser 1980] Fraser, M.J. Purification and properties of Neurospora crassa endo-exonuclease, an enzyme which can be converted to a single-strand specific endonuclease (1980), Methods Enzymol., 65, 255-263.
[Tal 1975] Tal, J. The cleavage of transfer RNA by a single strand specific endonuclease from Neurospora crassa (1975), Nucleic Acids Res., 2, 1073-1082.
[Fraser 1975] Fraser, M.J.; Tjeerde, R.; Matsumoto, K. A second form of the single-strand specific endonuclease of Neurospora crassa which is associated with a double strand exonuclease (1975), Can. J. Biochem., 54, 971-980.
[Laskowski 1980] Laskowski, M. Purification and properties of the mung bean nuclease (1980), Methods Enzymol., 65, 263-276.
[Martin 1986b] Martin, S.A.; Ullrich, R.C.; Meyer, W.L. Partial purification and properties of a nuclease from Schizophyllum commune with a preference toward single-stranded nucleic acid (1986), Biochim. Biophys. Acta, 867, 67-75.
[Blank 1989] Blank, A.; McKeon, T.A. Single-strand preferring nuclease activity in wheat leaves is increased in senescence and is negatively photoregulated (1989), Proc. Natl. Acad. Sci. USA, 86, 3169-3173.
[Otto 1976] Otto, B.; Knippers, R. An endonuclease from mouse cells specific for single-stranded DNA (1976), Eur. J. Biochem., 71, 617-622.
[Tomkinson 1986] Tomkinson, A.E.; Linn, S. Purification and properties of a single strand-specific endonuclease from mouse cell mitochondria (1986), Nucleic Acids Res., 14, 9579-9583.
[Wani 1979] Wani, A.A.; Hadi, S.M. Partial purification and properties of an endonuclease from germinating pea seeds specific for single-stranded DNA (1979), Arch. Biochem. Biophys., 196, 138-146.
[Wang 1978] Wang, E.C.; Furth, J.J.; Rose, J.A. Purification and characterization of a DNA single strand specific endonuclease from human cells (1978), Biochemistry, 17, 544-549.
[Cobianchi 1978] Cobianchi, F.; Ciarrocchi, G.; Attolini, C.; Falaschi, A. Properties of the high-molecular-weight deoxyribonuclease of Bacillus subtilis degrading single-stranded DNA (1978), Eur. J. Biochem., 84, 533-539.
[Przykorska 1980] Przykorska, A.; Szarkowski, J.W. Single-strand-specific nuclease from the nucleoplasm of rye germ nuclei (1980), Eur. J. Biochem., 108, 285-293.
[Ikeda 1996] Ikeda, S.; Maeda, N.; Ohshima, T.; Takata, N. Identification and characterization of a mitochondrial endonuclease from yeast, Schizosaccharomyces pombe (1996), Biochem. Mol. Biol. Int., 40, 1017-1024.
[Johnson 1999] Johnson, E.P.; Mincer, T.; Schwab, H.; Burgin, A.B.; Helinski, D.R. Plasmid RK2 ParB protein: purification and nuclease properties (1999), J. Bacteriol., 181, 6010-6018.
[Guan 2004] Guan, C.; Kumar, S.; Kucera, R.; Ewel, A. Changing the enzymatic activity of T7 endonuclease by mutations at the beta-bridge site: alteration of substrate specificity profile and metal ion requirements by mutation distant from the catalytic domain (2004), Biochemistry, 43, 4313-4322.
[Hosseini 2002] Hosseini, R.; Mulligan, B.J. Application of rice (Oryza sativa L.) suspension culture in studying senescence in vitro (I). Single strand preferring nuclease activity (2002), Electron. J. Biotechnol., 5, 42-54.
[Declais 2003] Declais, A.C.; Fogg, J.M.; Freeman, A.D.J.; Coste, F.; Hadden, J.M.; Phillips, S.E.V.; Lilley, D.M.J. The complex between a four-way DNA junction and T7 endonuclease I (2003), EMBO J., 22, 1398-1409.
[Schneider 2000] Schneider, O.; Nau, R.; Michel, U. Comparative analysis of follistatin-, activin beta A- and activin beta B-mRNA steady-state levels in diverse porcine tissues by multiplex S1 nuclease analysis (2000), Eur. J. Endocrinol., 142, 537-544.
[Desai 2003] Desai, N.A.; Shankar, V. Single-strand-specific nucleases (2003), FEMS Microbiol. Rev., 26, 457-491.
[Desai 2001a] Desai, N.A.; Shankar, V. Nuclease Bh1 from Basidiobolus haptosporus: Characterization of the associated-ribonucleotide specific-3'phosphomonoesterase activity (2001), J. Biochem. Mol. Biol. Biophys., 5, 267-275.
[Kar 2000] Kar, S.; Soong, L.; Colmenares, M.; Goldsmith-Pestana, K.; McMahon-Pratt, D. The immunologically protective P-4 antigen of Leishmania amastigotes. A developmentally regulated single strand-specific nuclease associated with the endoplasmic reticulum (2000), J. Biol. Chem., 275, 37789-37797.
[Declais 2001] Declais, A.C.; Hadden, J.; Phillips, S.E.V.; Lilley, D.M.J. The active site of the junction-resolving enzyme T7 endonuclease I (2001), J. Mol. Biol., 307, 1145-1158.
[Freeman 2003] Freeman, A.D.J.; Declais, A.C.; Lilley, D.M.J. Metal ion binding in the active site of the junction-resolving enzyme T7 endonuclease I in the presence and in the absence of DNA (2003), J. Mol. Biol., 333, 59-73.
[Till 2004] Till, B.J.; Burtner, C.; Comai, L.; Henikoff, S. Mismatch cleavage by single-strand specific nucleases (2004), Nucleic Acids Res., 32, 2632-2641.
[Pimkin 2006] Pimkin, M.; Miller, C.G.; Blakesley, L.; Oleykowski, C.A.; Kodali, N.S.; Yeung, A.T. Characterization of a periplasmic S1-like nuclease coded by the Mesorhizobium loti symbiosis island (2006), Biochem. Biophys. Res. Commun., 343, 77-84.
[Liu 2006] Liu, J.; Declais, A.C.; Lilley, D.M.J. Mechanistic aspects of the DNA junction-resolving enzyme T7 endonuclease I (2006), Biochemistry, 45, 3934-3942.
[Maruyama 2005] Maruyama, T.; Shinohara, T.; Ichinose, H.; Kitaoka, M.; Okamura, N.; Kamiya, N.; Goto, M. Mutation detection in DNA oligonucleotides based on a guanine quenching method coupled with enzymatic digestion of single-stranded DNA (2005), Biotechnol. Lett., 27, 1349-1354.
[Ren 2004] Ren, B.; Zhou, J.M.; Komiyama, M. Straightforward detection of SNPs in double-stranded DNA by using exonuclease III/nuclease S1/PNA system (2004), Nucleic Acids Res., 32, e42.
[Bochkov 2006] Bochkov, D.V.; Khomov, V.V.; Tolstikova, T.G. Hydrolytic approach for production of deoxyribonucleoside- and ribonucleoside-5 -monophosphates and enzymatic synthesis of their polyphosphates (2006), Biochemistry (Moscow), 71, 79-83.
[Tang 2006] Tang, Y.; Feng, F.; He, F.; Wang, S.; Li, Y.; Zhu, D. Direct visualization of enzymatic cleavage and oxidative damage by hydroxyl radicals of single-stranded DNA with a cationic polythiophene derivative (2006), J. Am. Chem. Soc., 128, 14972-14976.
[Hong 2006] Hong, S.G. Effective family shuffling method using complementary DNA fragments produced by S1 nuclease (2006), J. Microbiol. Biotechnol., 16, 2004-2007.
[Sasaki 2007] Sasaki, Y.; Miyoshi, D.; Sugimoto, N. Regulation of DNA nucleases by molecular crowding (2007), Nucleic Acids Res., 35, 4086-4093.
[Balabanova 2012] Balabanova, L.; Gafurov, Y.; Pivkin, M.; Terentyeva, N.; Likhatskaya, G.; Rasskazov, V. An extracellular S1-type nuclease of marine fungus Penicillium melinii (2012), Mar. Biotechnol., 14, 87-95.
[Wang 2014] Wang, L.; Ma, K.; Zhang, Y. Label-free fluorometric detection of S1 nuclease activity by using polycytosine oligonucleotide-templated silver nanoclusters (2014), Anal. Biochem., 468, 34-38.
[Li 2014] Li, X.; Muneoka, S.; Shigi, N.; Sumaoka, J.; Komiyama, M. Clipping of predetermined fragments from the human genome by S1 nuclease-PNA combinations (2014), Chem. Commun. (Camb. ), 50, 8674-8676.
[Lesniewicz 2013] Lesniewicz, K.; Karlowski, W.M.; Pienkowska, J.R.; Krzywkowski, P.; Poreba, E. The plant S1-like nuclease family has evolved a highly diverse range of catalytic capabilities (2013), Plant Cell Physiol., 54, 1064-1078.
[Guan 2014] Guan, Z.; Liu, J.; Bai, W.; Lv, Z.; Jiang, X.; Yang, S.; Chen, A.; Lv, G. Label-free and sensitive fluorescent detection of sequence-specific single-strand DNA based on S1 nuclease cleavage effects (2014), PLoS ONE, 9, e108401.